Lipid synthesis related pathway in R
Improvement of lipid production in oleaginous yeast Rhodosporidium toruloides by ultraviolet mutagenesis. Minrui Guo, et al. Eng Life Sci. 2019 Aug;19(8):548-556. PMC6999269, F1

Lipid synthesis related pathway in R. toruloides. Abbreviations for genes are as follows: ACL1 ATP citrate lyase, FAS1 and FAS2 fatty acid synthase 1/2, GDH1 glutamate dehydrogenase, GND1 6‐phosphogluconate dehydrogenase, GPD1 glycerol‐3‐phosphate dehydrogenase 1, GUT2 glycerol‐3‐phosphate dehydrogenase, IDP1 isocitrate dehydrogenase, MAE1 mitochondrial malic enzyme

Text mining of the figure suggests these Homo sapiens genes: WDTC1, GPD1, MAEL, CS, LPXN, FAS
